Pathway figure: Metabolic pathway of pitavastatin
Paper: Critical appraisal of the role of pitavastatin in treating dyslipidemias and achieving lipid goals. Yasushi Saito. Vasc Health Risk Manag. 2009;5:921-936. PMC2788597, F3
Automatic matches of the figure's words to Homo sapiens gene names (unchecked): CYP2C9, UGT1A1, UGT1A3, UGT2B7, CYP2D6, CYP3A4

Caption: Metabolic pathway of pitavastatin. Adapted with permission from Fujino H, Yamada I, Shimada S, et al. Metabolic fate of pitavastatin, a new inhibitor of HMG-CoA reductase: human UDP-glucuronosyltransferase enzymes involved in lactonization. Xenobiotica. 2003;33(1):27–41; Fujino H, Saito T, Tsunenari Y, et al. Metabolic properties of the acid and lactone forms of HMG-CoA reductase inhibitors. Xenobiotica. 2004;34(11–12):961–971. Copyright © 2003, 2004 Taylor & Francis.Abbreviation: Glu-, monoglucuronic acid conjugate.
